Reaction: 3-Deoxyoctulosonyl-Lipopolysaccharides (MNXM483984) + H2O (WATER) = 3-deoxy-D-manno-octulosonate (MNXM734869) + Lipopolysaccharides (MNXM738754)
Not balanced or not checked.
Compounds:
- 3-Deoxyoctulosonyl-Lipopolysaccharides (MNXM483984; seedM:cpd22010), C8H13O8*, charge 0, SMILES [*]OC(=O)C(=O)CC(O)C(O)C(O)C(O)CO
- H2O (WATER; mnx:WATER), H2O, charge 0, SMILES [H]O[H]
- 3-deoxy-D-manno-octulosonate (MNXM734869; chebi:16064), C8H13O8, charge -1, SMILES O=C([O-])C(=O)C[C@@H](O)[C@@H](O)[C@H](O)[C@H](O)CO
- Lipopolysaccharides (MNXM738754; seedM:cpd27415), C162H281N2O89P4*, charge -10, SMILES [*]O[C@H]1[C@H](O)[C@@H](O)[C@@H](O[C@H]2[C@@H](O[C@@H]3[C@@H](O)[C@@H](O[C@@H]4[C@H](O)[C@H](O[C@@H]5[C@H](O)[C@@H](O[C@H]6[C@@H]([C@H](O)CO)O[C@@](OC[C@H]7O[C@@H](OC[C@H]8O[C@H](OP(=O)([O-])[O-])[C@H](NC(=O)C[C@H](O)CCCCCCCCCCC)[C@@H](OC(=O)C[C@H](O)CCCCCCCCCCC)[C@@H]8O)[C@H](NC(=O)C[C@@H](CCCCCCCCCCC)OC(=O)CCCCCCCCCCC)[C@@H](OC(=O)C[C@@H](CCCCCCCCCCC)OC(=O)CCCCCCCCCCCCC)[C@@H]7OP(=O)([O-])[O-])(C(=O)[O-])C[C@H]6O[C@]6(C(=O)[O-])C[C@@H](O)[C@@H](O)[C@@H]([C@H](O)CO)O6)O[C@H]([C@@H](O)CO)[C@H]5OP(=O)([O-])[O-])O[C@H]([C@H](O)CO[C@H]5O[C@H]([C@@H](O)CO)[C@@H](O)[C@H](O)[C@@H]5O)[C@H]4OP(=O)([O-])[O-])O[C@H](CO[C@H]4O[C@H](CO)[C@H](O)[C@H](O)[C@H]4O)[C@H]3O)O[C@H](CO)[C@@H](O)[C@@H]2O)O[C@@H]1CO[C@H]1OC([C@@H](O)CO)[C@@H](O)[C@H](O)[C@@H]1O

The same reaction in each source database:
- ModelSEED: H2O + 3-Deoxyoctulosonyl-Lipopolysaccharides = KDO + Lipopolysaccharides

Names: 3-deoxyoctulosonyl-lipopolysaccharide hydrolase; 3-deoxyoctulosonase; 3.2.1.144-RXN.c; alpha-Kdo-ase
EC numbers: 3.2.1.144 (3-deoxyoctulosonase)
Source identifiers: ModelSEED rxn17925
MetaNetX MNXR174334
